Organism: Homo sapiens

Regulation collected from pathway and interaction resources:
1. CDK1 (Cyclin-dependent kinase 1) acts on [this gene product] [PhosphoSite, dbPTM, iPTMnet; PMID 17016429]
2. MAPK1 (Mitogen-activated protein kinase 1) acts on [this gene product] [PhosphoSite, dbPTM, iPTMnet; PMID 17016429]
3. MAPK3 (Mitogen-activated protein kinase 3) acts on [this gene product] [PhosphoSite, dbPTM, iPTMnet; PMID 17016429]
4. SP1 (Transcription factor Sp1) induces transcription of [this gene product] [RegNetwork, TRED, TRRUST, DoRothEA confidence A; PMID 12938157]
5. Phosphorylation at Thr81 by MAPK1 [PhosphoSite, dbPTM; PMID 17016429]; MAPK3 [PhosphoSite, dbPTM; PMID 17016429]
6. Phosphorylation at Thr82 by MAPK1 [PhosphoSite]; MAPK3 [PhosphoSite]
7. Phosphorylation at Ser118 by CDK1 [PhosphoSite, dbPTM; PMID 17016429]
8. Phosphorylation at Ser119 by CDK1 [PhosphoSite]

Intercellular roles and location: intracellular

Target: MCTS1
Identifier: Q9ULC4
Protein name: Malignant T-cell-amplified sequence 1